HDAC3: innate immunity interactions
Curated in InnateDB. Organism: Homo sapiens.

- HDAC3 physically associates with IGHE promoter (physical association; IGHE DNA). chromatin immunoprecipitation assay, B cell, peripheral blood mononuclear cell, PMID 20926124